# GPAA1 (glycosylphosphatidylinositol anchor attachment 1)

Organism: Homo sapiens
Source: CollecTRI2
Regulator class: other regulator or complex
Content: signed links from curated resources and from text mining of abstracts (ExTRI2); counts in brackets are statements of an increase or a decrease

Activated targets (1):
- MYC (MYC proto-oncogene, bHLH transcription factor): SIGNOR (2 up, 0 down); PMID 32432756
